Caption: Proposed model for oestradiol (E2) regulation of the testicular AMH production in Sertoli cells. E2 upregulates AMH transcription mainly through nuclear oestrogen receptor α (ERα) binding to a specific oestrogen response element (ERE) on the AMH promoter, located 1,782 bp upstream of the translational start site. More modestly, GPER activation also upregulates AMH expression. The increased AMH expression results in a higher testicular AMH production. Another potential mechanism, not studied in this work, which could increase testicular AMH production is the increase in Sertoli cell proliferation induced by membrane-bound ERα, signalling through the PI3K/Akt pathway, and/or GPER, through MAPK signalling (dotted lines).
Paper: Molecular mechanisms underlying AMH elevation in hyperoestrogenic states in males. Clara Valeri, et al. Sci Rep. 2020;10:15062. PMC7492256, F7
Pathway figure: Proposed model for oestradiol (E2) regulation of the testicular AMH production in Sertoli cells
